MNXR196897: cAATRP prenyltransferase

Reaction: diphosphate + beta-cyclopiazonate = dimethylallyl diphosphate + cyclo-acetoacetyl-L-tryptophan
Mass and charge balanced.
Compounds:
- diphosphate (MNXM11; chebi:33019), HO7P2, charge -3, SMILES [H]OP(=O)([O-])OP(=O)([O-])[O-]
- beta-cyclopiazonate (MNXM737228; chebi:58067), C20H21N2O3, charge -1, SMILES CC(C)=CCC1=C2C(C[C@@H]3NC(=O)/C(=C(/C)[O-])C3=O)=CNC2=CC=C1
- dimethylallyl diphosphate (MNXM132; chebi:57623), C5H9O7P2, charge -3, SMILES CC(C)=CCOP(=O)([O-])OP(=O)([O-])[O-]
- cyclo-acetoacetyl-L-tryptophan (MNXM1363693; chebi:167552), C15H13N2O3, charge -1, SMILES C/C([O-])=C1/C(=O)N[C@@H](CC2=CNC3=CC=CC=C23)C1=O
EC numbers: 2.5.1

The same reaction in each source database:
- MetaCyc RXN-15812 (cAATRP prenyltransferase): prenyl diphosphate + cyclo-acetoacetyl-L-tryptophan => beta-cyclopiazonate + diphosphate
- Rhea 10384: cyclo-acetoacetyl-L-tryptophan + dimethylallyl diphosphate = beta-cyclopiazonate + diphosphate
